Organism: Homo sapiens
EC: 1.4.1.3
Location: Mitochondrion matrix
General function: Involved in oxidoreductase activity
Specific function: Important for recycling the chief excitatory neurotransmitter, glutamate, during neurotransmission.
Domains: ELFV_dehydrog (PF00208), ELFV_dehydrog_N (PF02812)

Reactions
reaction R00243 (experimental data)
reaction R00248 (experimental data)

Associated metabolites
NAD; Ammonia; L-Glutamic acid (PMID 17139284, 17016423); Oxoglutaric acid; NADP; NADPH; NADH; Famotidine; Water; Hydrogen Ion

Pathways
Alanine, aspartate and glutamate metabolism (map00250); Arginine and proline metabolism (map00330); D-Glutamine and D-glutamate metabolism (map00471); Proximal tubule bicarbonate reclamation (map04964)

Gene Ontology
Biological process: glutamate biosynthetic process; glutamate catabolic process
Cellular component: mitochondrion
Function: oxidoreductase activity; catalytic activity; binding
Molecular function: leucine binding; glutamate dehydrogenase [NAD(P)+] activity; glutamate dehydrogenase (NAD+) activity; ADP binding; GTP binding
Process: metabolic process; cellular amino acid and derivative metabolic process; cellular metabolic process; oxidation reduction; cellular amino acid metabolic process

References
PMID 14702039, PMID 15489334, PMID 19608861, PMID 15772651, PMID 8207021

Protein: Glutamate dehydrogenase 2, mitochondrial (gene GLUD2, UniProt P49448, HMDBP00666, locus Xq24-q25); also called GDH 2